Organism: Homo sapiens
EC: 3.6.5.2
Location: Cell membrane; Lipid-anchor; Cytoplasm; Cytoplasmic side; cytoskeleton
General function: Involved in GTP binding
Specific function: Regulates a signal transduction pathway linking plasma membrane receptors to the assembly of focal adhesions and actin stress fibers. Serves as a target for the yopT cysteine peptidase from Yersinia pestis, vector of the plague, and Yersinia pseudotuberculosis, which causes gastrointestinal disorders. May be an activator of PLCE1. Activated by ARHGEF2, which promotes the exchange of GDP for GTP
Domains: Ras (PF00071)

## Associated metabolites
Guanosine triphosphate; Magnesium; Simvastatin; Atorvastatin

## Gene Ontology
Component: intracellular; cell part
Function: purine nucleotide binding; nucleotide binding; binding; guanyl nucleotide binding; guanyl ribonucleotide binding; gtp binding
Process: biological regulation; small gtpase mediated signal transduction; regulation of biological process; regulation of cellular process; signal transduction; intracellular signal transduction

## References
PMID 15489334, PMID 17974005, PMID 19534553, PMID 10066731, PMID 1556108, PMID 8617235, PMID 10388627, PMID 9857026, PMID 19362538, PMID 19039103, PMID 3822842, PMID 7835413, PMID 8039707, PMID 1328215, PMID 8641286, PMID 10438814, PMID 10940294, PMID 11696353, PMID 12221096, PMID 12062101, PMID 12900402, PMID 12538863, PMID 19782033, PMID 9302995, PMID 9545299, PMID 10748207, PMID 11927263, PMID 12006984, PMID 12777804

Protein: Transforming protein RhoA (gene RHOA, UniProt P61586, HMDBP01959, locus 3p21.3); also called Rho cDNA clone 12, h12